Type: chemical
Organism: Homo sapiens

Targets:
[this chemical] up-regulates the activity of NR3C1 by chemical activation. PMID 4594577
[this chemical] up-regulates the activity of SMO by chemical activation. PMID 26658258, PMID 20439738

Regulator: clobetasol
Identifier: CHEBI:205919